Left side:
- testosterone: CHEBI:17347; formula C19H28O2, charge 0; SMILES C[C@]12CC[C@H]3[C@@H](CCC4=CC(=O)CC[C@@]43C)[C@@H]1CC[C@@H]2O
- A [hydrogen acceptor]: CHEBI:13193; formula R, charge 0; SMILES *
Right side:
- androst-4-ene-3,17-dione: CHEBI:16422; formula C19H26O2, charge 0; SMILES C[C@]12CCC(=O)C=C1CC[C@@H]1[C@@H]2CC[C@]2(C)C(=O)CC[C@@H]12
- AH2 [hydrogen donor]: CHEBI:17499; formula H2R, charge 0; SMILES [H]*[H]
Reaction SMILES (left to right): [H][C@@]12CCC3=CC(=O)CC[C@]3(C)[C@@]1([H])CC[C@]1(C)[C@@H](O)CC[C@@]21[H].*>>[H][C@@]12CCC3=CC(=O)CC[C@]3(C)[C@@]1([H])CC[C@]1(C)C(=O)CC[C@@]21[H].[H]*[H]
Status: approved, chemically balanced.

Literature: PMID:17951538

These participants make up RHEA:42224: testosterone + A = androst-4-ene-3,17-dione + AH2
General form of 1 reaction(s):
- testosterone + NADP(+) = androst-4-ene-3,17-dione + NADPH + H(+) (RHEA:14981)
